Caption: Life without complex I. The figure is based on altered protein levels in ca1ca2 plants relative to wildtype plants as obtained by label-free quantitative shotgun proteomics. Green arrows within the grey boxes indicate increased protein levels in the double-mutant, and red arrows indicate decreased levels. Absence of complex I causes reorganization of the cellular respiration system. Since electron insertion into the first segment of the mETC is not possible, increased electron insertion at later segments takes place (induction of complexes II, IV). This requires increased oxidation of organic substrates (induction of enzymes of glycolysis, the TCA cycle, and amino acid catabolism). Mitochondrial ATP formation most likely is still reduced, which requires increased fermentation. The growth rate of the double-mutant is drastically reduced. This is reflected by reduced amounts of the two photosystems, Calvin cycle enzymes, and enzymes of the tetrapyrrole biosynthesis pathway. Furthermore, altered metabolism and electron transport pathways in the mitochondria and chloroplasts cause increased ROS formation and stress symptoms. Several components of the ROS and stress defense system are induced in the double-mutant, as is the alternative oxidase, a well-known stress indicator in plants. Note: causal events indicated by black arrows do not necessarily indicate primary effects, but may well represent indirect consequences. For further details see the discussion section.
Paper: Life without complex I: proteome analyses of an Arabidopsis mutant lacking the mitochondrial NADH dehydrogenase complex. Steffanie Fromm, et al. J Exp Bot. 2016 May;67(10):3079-3093. PMC4867900, F6
Pathway figure: Life without complex I
